C1a-C1a:C1y+*-*+C2c:*-*; C1x-C1b:C1y+*-*+C2b:C1x-C1b; C1x-C1b:C1z+*-*+C2b:C1x-C1b; C1y-C2b:C1a+C1y+*-*+*+C1b:C1y-C2c; C1y-C2b:C1y+C2y+*-*+*+C1b:C1z-C2c; C1y-C2b:C1z-*:C1b+C2y-C1b+C2c; C1y-C2b:C1z-*:C1x+C1z-C1b+C2c; C1y-C2c:C1x+*-*+C1a:C1a+C1y-C1a+C2b; C1z-C1z:C1y+*-*+O2x:C1a+C1a+C1y-C1a+C1a+C1y; C1z-C2c:C1x-*:C1a+C1x+C1y-C1a+C1b+C2b; C1z-C2c:C1y-*:C1a+C1x+C1y-C1a+C1b+C2b; C2x-C1b:*-*:C1x+C2y-C1b+C2c; C2y-C2b:C1y-*:C1b+C2y-C1b+C2c; O1a-O2x:*-C1z:C1y-C1y
KEGG reaction class RC02717 (atom-type changes at the reaction centre, the different atoms and the matched atoms)

[Substrate-product pairs]
- (S)-2,3-Epoxysqualene / alpha-seco-Amyrin

[Reactions]
- (S)-2,3-Epoxysqualene <=> alpha-seco-Amyrin (R09912)

[Pathways]
- Sesquiterpenoid and triterpenoid biosynthesis (rn00909)

[Orthologs]
- seco-amyrin synthase [EC:5.4.99.52 5.4.99.54] (K16204)
